Pathway: peptidoglycan recycling
Organism: Nitrosococcus oceani (strain ATCC 19707 / BCRC 17464 / JCM 30415 / NCIMB 11848 / C-107)

Class: Cell wall biogenesis

Member: Anhydro-N-acetylmuramic acid kinase, gene anmK (Noc_0909), UniProt Q3JCM5, EC 2.7.1.170
  1,6-anhydro-N-acetyl-beta-muramate + ATP + H2O = N-acetyl-D-muramate 6-phosphate + ADP + H(+) [RHEA:24952]
  Evidence for the pathway: by sequence model
Member: Beta-hexosaminidase, gene nagZ (Noc_2183), UniProt Q3J953, EC 3.2.1.52
  Hydrolysis of terminal non-reducing N-acetyl-D-hexosamine residues in N-acetyl-beta-D-hexosaminides.
  Location: Cytoplasm
  Function: Plays a role in peptidoglycan recycling by cleaving the terminal beta-1,4-linked N-acetylglucosamine (GlcNAc) from peptide-linked peptidoglycan fragments, giving rise to free GlcNAc, anhydro-N-acetylmuramic acid and anhydro-N-acetylmuramic acid-linked peptides.
  Evidence for the pathway: by sequence model
